Increase, pulmonate breathing
Key event 2077, AOP-Wiki

Level of organisation: Individual
Upstream events: Cognitive, sensed as hypoxic/low oxygen environment
Downstream events: Decrease, Growth

Part of:
- Energy deposition from internalized Ra-226 decay lower oxygen binding capacity of hemocyanin (AOP 473, as key event)